Reaction: H2O + 1-Arachidonoyl-sn-glycerol 3-phosphate <-> Phosphate + 1-Arachidonoylglycerol (SABIO-RK)

Homo sapiens: lipid-phosphate phosphatase (EC 3.1.3.76).
  - 1-Arachidonoyl-sn-glycerol 3-phosphate + H2O => 1-Arachidonoylglycerol + Phosphate; rate law Michaelis-Menten; recombinant; pH 7, 30 °C; concentration(unknown compound) 4e-08 M, Km(1-Arachidonoyl-sn-glycerol 3-phosphate) 1.3e-05 ± 2e-06 M, kcat/Km(1-Arachidonoyl-sn-glycerol 3-phosphate) 2e+04 ± 2000 M^-1 s^-1, concentration(Mg2+) 0.001 M, kcat 0.25 ± 0.016 s^-1, concentration(1-Arachidonoyl-sn-glycerol 3-phosphate) 1e-06 to 5e-05 M
Homo sapiens: lipid-phosphate phosphatase (EC 3.1.3.76), EPHX2 (P34913). Source: Lysophosphatidic acids are new substrates for the phosphatase domain of soluble epoxide hydrolase (PMID 22217705).
  - 1-Arachidonoyl-sn-glycerol 3-phosphate + H2O => Phosphate + 1-Arachidonoylglycerol; cofactor Mg2+; rate law Michaelis-Menten; recombinant; pH 7, 37 °C; concentration(Mg2+) 0.001 M, Vmax/Km(1-Arachidonoyl-sn-glycerol 3-phosphate) 0.4483 l g^-1 s^-1, Vmax 2.632e-06 ± 7.667e-08 mol s^-1 g^-1, concentration(1-Arachidonoyl-sn-glycerol 3-phosphate) 1e-06 to 2e-05 M, Km(1-Arachidonoyl-sn-glycerol 3-phosphate) 5.9e-06 ± 6e-07 M